MNXR173502: D-glucose:ubiquinone oxidoreductase

Reaction: ubiquinol-2 + D-glucono-1,5-lactone = beta-D-glucose + ubiquinone-2
Mass and charge balanced.
Compounds:
- ubiquinol-2 (MNXM13204; chebi:167578), C19H28O4, charge 0, SMILES COC1=C(O)C(C)=C(C/C=C(\C)CCC=C(C)C)C(O)=C1OC
- D-glucono-1,5-lactone (MNXM1369177; chebi:16217), C6H10O6, charge 0, SMILES O=C1O[C@H](CO)[C@@H](O)[C@H](O)[C@H]1O
- beta-D-glucose (MNXM1364060; chebi:15903), C6H12O6, charge 0, SMILES OC[C@H]1O[C@@H](O)[C@H](O)[C@@H](O)[C@@H]1O
- ubiquinone-2 (MNXM723089; chebi:46372), C19H26O4, charge 0, SMILES COC1=C(OC)C(=O)C(C/C=C(\C)CCC=C(C)C)=C(C)C1=O
EC numbers: 1.1.5.2 (quinoprotein glucose dehydrogenase (PQQ, quinone))

The same reaction in each source database:
- ModelSEED rxn15632 (D-glucose:ubiquinone oxidoreductase; R06620): beta-D-Glucose + Q = Gluconolactone + QH2
